Reaction: aldehydo-N-glycolylneuraminate = N-glycolyl-D-mannosamine + pyruvate
Mass and charge balanced.
Compounds:
- aldehydo-N-glycolylneuraminate (MNXM1559518; metacycM:CPD-24744), C11H18NO10, charge -1, SMILES O=C(CO)N[C@@H]([C@@H](O)[C@H](O)[C@H](O)CO)[C@@H](O)CC(=O)C(=O)[O-]
- N-glycolyl-D-mannosamine (MNXM1560235; metacycM:N-glycolyl-D-mannosamine), C8H15NO7, charge 0, SMILES O=C(CO)N[C@@H]1C(O)O[C@H](CO)[C@@H](O)[C@@H]1O
- pyruvate (MNXM23; chebi:15361), C3H3O3, charge -1, SMILES CC(=O)C(=O)[O-]

The same reaction in each source database:
- MetaCyc: aldehydo-N-glycolylneuraminate => N-glycolyl-D-mannosamine + pyruvate

Names: N-acetylneuraminate lyase
EC numbers: 4.1.3.3 (N-acetylneuraminate lyase)
Source identifiers: MetaCyc RXN-22515
MetaNetX MNXR199361
